# Eprozinol (INN)
KEGG drug D07379

Properties:
Formula: C22H30N2O2
Exact mass: 354.2307
Mol weight: 354.49

Efficacy:
Antiasthmatic

Classification:
Anatomical Therapeutic Chemical (ATC) classification > R RESPIRATORY SYSTEM > R03 DRUGS FOR OBSTRUCTIVE AIRWAY DISEASES > R03D OTHER SYSTEMIC DRUGS FOR OBSTRUCTIVE AIRWAY DISEASES > R03DX Other systemic drugs for obstructive airway diseases > R03DX02 Eprozinol

Comment:
ATC code: R03DX02

Cross-references:
CAS: 32665-36-4
PubChem: 51091715
LigandBox: D07379
NIKKAJI: J17.548J
